ZDB-PUB-180418-43 gmfb in brain injury
GO-CAM causal activity model. Organism: Danio rerio.
Gene products: gmfb

Activities:
1. activity of gmfb [mutant phenotype: PMID 29655639]
   is causally upstream of or within step 2 (reactive gliosis) [mutant phenotype: PMID 29655639]

2. reactive gliosis
   occurs in: telencephalon [PMID 29655639]
   part of: response to wounding (occurs in telencephalon) [PMID 29655639]